Organism: Mus musculus

Ligands in cell-cell communication lists:
1. Nrxn1 (Neurexin-1): listed by Baccin 2020, CellChatDB v2, ConnectomeDB2025, LIANA mouse consensus, NeuronChatDB; NRXN signalling; cell-cell contact; KEGG: mmu04514; Synaptic-adhesion-molecule; membrane ligand; curators' verdict: not expressed; PMID 17042500, 33758193
2. Nrxn2 (Neurexin-2): listed by Baccin 2020, CellChatDB v2, LIANA mouse consensus, NeuronChatDB; NRXN signalling; cell-cell contact; KEGG: mmu04514; Synaptic-adhesion-molecule; membrane ligand; curators' verdict: not expressed
3. Nrxn3 (Neurexin-3): listed by Baccin 2020, CellChatDB v2, NeuronChatDB; most lists have ligand and receptor the other way round; NRXN signalling; cell-cell contact; KEGG: mmu04514; Synaptic-adhesion-molecule; membrane ligand; curators' verdict: not expressed
4. Gdf15 (Growth/differentiation factor 15): listed by NicheNet v1; predicted
5. Ptprd (Receptor-type tyrosine-protein phosphatase delta): listed by ConnectomeDB2025; PMID 33758193

Receptor: Nlgn3
Protein name: Neuroligin-3